Reaction: (3E)-decenoyl-CoA (MNXM1092798) = (2E)-decenoyl-CoA (MNXM1104631)
Not balanced or not checked.

The same reaction in each source database:
- BiGG: Trans-Dec-2-enoyl-CoA = (3E)-decenoyl-CoA

Names: Delta-3(Z)-Delta-2(E)-enoyl-CoA isomerase (10:1(3E))

Source identifiers: BiGG ECOAI101_3E_m, BiGG ECOAI101_3E_x
MetaNetX MNXR156114
